Purine metabolism; rn00250 Alanine, aspartate and glutamate metabolism; rn01100 Metabolic pathways; rn01110 Biosynthesis of secondary metabolites in Acinetobacter baumannii ATCC 19606 = CIP 70.34 = JCM 6841
Subsystem of Curated model of A. baumannii ATCC 19606 (BioModels MODEL2406250008), a genome-scale metabolic model of Acinetobacter baumannii ATCC 19606 = CIP 70.34 = JCM 6841. It holds 1 reaction and 1 gene.

1. 5-Phosphoribosylamine:diphosphate phospho-alpha-D-ribosyltransferase (glutamate-amidating) (R01072), EC 2.4.2.14
   5-Phospho-alpha-D-ribose 1-diphosphate + L-Glutamine + H2O => 5-Phosphoribosylamine + Diphosphate + L-Glutamate  (cytoplasm)
   Genes: PROKKA_02373